# cytoplasmic tRNA 2-thiolation protein 2
KEGG ortholog K14169
Symbol: CTU2, NCS2

Pathways
- Sulfur relay system (map04122)

Diseases
- Microcephaly syndrome (H02132)

Functional classification
- KEGG Orthology (KO) > Brite Hierarchies > Protein families: genetic information processing > Transfer RNA biogenesis
- Transfer RNA biogenesis > Eukaryotic type > tRNA modification factors > Thiolation factors

Genes in model organisms
- Homo sapiens (human): CTU2
- Mus musculus (house mouse): Ctu2
- Drosophila melanogaster (fruit fly): Ctu2
- Caenorhabditis elegans (nematode): tut-2
- Saccharomyces cerevisiae (budding yeast): NCS2
- Arabidopsis thaliana (thale cress): AT4G35910
- Rattus norvegicus (rat): Ctu2
- Danio rerio (zebrafish): ctu2
- Schizosaccharomyces pombe (fission yeast): ctu2
- Oryza sativa japonica (Japanese rice): CTU2

References
- Goehring AS et al. Urmylation: a ubiquitin-like pathway that functions during invasive growth and budding in yeast. Mol Biol Cell 14:4329-41 (2003) doi:10.1091/mbc.E03-02-0079
- Schlieker CD et al. A functional proteomics approach links the ubiquitin-related modifier Urm1 to a tRNA modification pathway. Proc Natl Acad Sci U S A 105:18255-60 (2008) doi:10.1073/pnas.0808756105
